WFDC2 (WAP four-disulfide core domain 2)
Signalling relations curated in SPIKE. Organism: Homo sapiens.

Interacts with: PTN (IP) [PMID 16169070, 16713569]